Organism: Campylobacter jejuni (strain RM1221)

Sub-pathway: lipid IV(A) from (3R)-3-hydroxytetradecanoyl-[acyl-carrier-protein] and UDP-N-acetyl-alpha-D-glucosamine
Step 1 of 6: Acyl-[acyl-carrier-protein]--UDP-N-acetylglucosamine O-acyltransferase, gene lpxA (CJE0323), UniProt Q5HWJ2, EC 2.3.1.129
  a (3R)-hydroxyacyl-[ACP] + UDP-N-acetyl-alpha-D-glucosamine = a UDP-3-O-[(3R)-3-hydroxyacyl]-N-acetyl-alpha-D-glucosamine + holo-[ACP] [RHEA:67812]
  Location: Cytoplasm
  Evidence for the pathway: by sequence model
Step 2 of 6: UDP-3-O-acyl-N-acetylglucosamine deacetylase, gene lpxC (CJE0127), UniProt Q5HX34, EC 3.5.1.108
  a UDP-3-O-[(3R)-3-hydroxyacyl]-N-acetyl-alpha-D-glucosamine + H2O = a UDP-3-O-[(3R)-3-hydroxyacyl]-alpha-D-glucosamine + acetate [RHEA:67816]
  Cofactors: Zn(2+)
  Function: Catalyzes the hydrolysis of UDP-3-O-myristoyl-N-acetylglucosamine to form UDP-3-O-myristoylglucosamine and acetate, the committed step in lipid A biosynthesis.
  Evidence for the pathway: by sequence model
Step 6 of 6: Tetraacyldisaccharide 4'-kinase, gene lpxK (CJE0902), UniProt Q5HUY1, EC 2.7.1.130
  a lipid A disaccharide + ATP = a lipid IVA + ADP + H(+) [RHEA:67840]
  Function: Transfers the gamma-phosphate of ATP to the 4'-position of a tetraacyldisaccharide 1-phosphate intermediate (termed DS-1-P) to form tetraacyldisaccharide 1,4'-bis-phosphate (lipid IVA).
  Evidence for the pathway: by sequence model

Pathway: lipid IV(A) biosynthesis (glycolipid biosynthesis) in Campylobacter jejuni (strain RM1221).
